MNXR177173: RXN-8310.c

Reaction: 1-18:2-2-18:2-digalactosyldiacylglycerol (MNXM9563) = 1-18:3-2-18:2-digalactosyldiacylglycerol (MNXM9571)
Not balanced or not checked.
Compounds:
- 1-18:2-2-18:2-digalactosyldiacylglycerol (MNXM9563; metacycM:CPD-8082), C51H88O15, charge 0, SMILES CCCCC/C=C\C/C=C\CCCCCCCC(=O)OC[C@H](CO[C@@H]1O[C@H](CO[C@@H]2O[C@H](CO)[C@H](O)[C@H](O)[C@H]2O)[C@H](O)[C@H](O)[C@H]1O)OC(=O)CCCCCCC/C=C\C/C=C\CCCCC
- 1-18:3-2-18:2-digalactosyldiacylglycerol (MNXM9571; metacycM:CPD-8084), C51H86O15, charge 0, SMILES CC/C=C\C/C=C\C/C=C/CCCCCCCC(=O)OC[C@H](CO[C@@H]1O[C@H](CO[C@@H]2O[C@H](CO)[C@H](O)[C@H](O)[C@H]2O)[C@H](O)[C@H](O)[C@H]1O)OC(=O)CCCCCCC/C=C\C/C=C\CCCCC
EC numbers: 1.14.99.-

The same reaction in each source database:
- ModelSEED rxn24793 (RXN-8310.c): 1,2-(9Z,12Z-octadecadienoyl)-3-O-[alpha-D-galactosyl-(1->6)-O-beta-D-galactosyl]-sn-glycerol = 2 H+ + 1-18:3-2-18:2-digalactosyldiacylglycerol
- ModelSEED rxn24794 (RXN-8310.d): 1,2-(9Z,12Z-octadecadienoyl)-3-O-[alpha-D-galactosyl-(1->6)-O-beta-D-galactosyl]-sn-glycerol = 2 H+ + 1-18:3-2-18:2-digalactosyldiacylglycerol
